The dual roles of Keap1-Nrf2 signaling pathway in pancreatic cancer
Dual roles and therapeutic potential of Keap1-Nrf2 pathway in pancreatic cancer: a systematic review. Jiang-Jiang Qin, et al. Cell Commun Signal. 2019;17:121. PMC6740038, Fig. 1

The dual roles of Keap1-Nrf2 signaling pathway in pancreatic cancer. In normal cells, Nrf2 is temporarily activated when exposed to electrophiles and ROS and activates the transcription of genes that increase the capabilities of detoxification, antioxidant, and immune surveillance, preventing chemical-induced carcinogenesis. In Nrf2-addicted cancer cells, Keap1 is deleted or expressed at a very low level. Nrf2 is overexpressed and constitutively activated and promotes cancer growth and metastasis by regulating its downstream target genes

Candidate Homo sapiens genes, from OCR of the figure and alias matching: RBX1, CUL3, KEAP1
